MNXR133389: tyrosinase

Reaction: D-Dopaquinone + H2O2 = D-dopa + O2
Not balanced or not checked.
Compounds:
- D-Dopaquinone (MNXM164709; sabiorkM:22726)
- H2O2 (MNXM732620; chebi:16240), H2O2, charge 0, SMILES [H]OO[H]
- D-dopa (MNXM48427; chebi:149689), C9H11NO4, charge 0, SMILES [NH3+][C@H](CC1=CC=C(O)C(O)=C1)C(=O)[O-]
- O2 (MNXM735438; chebi:15379), O2, charge 0, SMILES O=O
EC numbers: 1.14.18.1 (tyrosinase)

The same reaction in each source database:
- SABIO-RK 7346: O2 + D-Dopa = H2O2 + D-Dopaquinone
